Target: LTBP4
Organism: Homo sapiens
Identifier: Q8N2S1
Protein name: Latent-transforming growth factor beta-binding protein 4

Regulation collected from pathway and interaction resources:
1. AR (Androgen receptor) regulates transcription of LTBP4 [HOCOMOCO, HTRIdb, PAZAR, DoRothEA confidence C; PMID 20610535]
2. E2F4 (Transcription factor E2F4) induces transcription of LTBP4 [ExTRI, NTNU.Curated, ReMap, TRRUST, DoRothEA confidence B; PMID 23741501]
3. GATA1 (Erythroid transcription factor) induces transcription of LTBP4 [ExTRI, NTNU.Curated, TRRUST, DoRothEA confidence D; PMID 23741501]
4. SMAD3 (SMAD family member 3) induces transcription of LTBP4 [ExTRI, HOCOMOCO, NTNU.Curated, TRRUST, DoRothEA confidence C; PMID 23741501]
5. SP1 (Transcription factor Sp1) induces transcription of LTBP4 [ExTRI, NTNU.Curated, ReMap, TRRUST, DoRothEA confidence B; PMID 23741501]
6. Binding partners, no direction known: ATN1 [HPRD, SPIKE; PMID 16713569]; ATXN7 [InnateDB, Lit-BM-17; PMID 21078624]; GFI1B [HPRD, SPIKE; PMID 16713569]; TGFB1 [HPRD, SPIKE; PMID 9660815, 16713569]

Intercellular roles and location: ecm, extracellular, intracellular, ligand regulator, receptor, secreted, transmembrane